Moxifloxacin
Rattus norvegicus, Comparative Toxicogenomics Database, MeSH D000077266

Moxifloxacin results in increased activity of protein:
- Mmp2, Mmp9 (PMID 21058936)

Moxifloxacin results in increased expression of mRNA:
- Mmp2, Mmp9 (PMID 21058936)
